Citrate synthase, mitochondrial (cs, UniProt Q7ZWZ5)

Organism: Xenopus laevis
EC: 2.3.3.1
Copies in the complex: 2

Reactions catalysed
Acetyl-CoA + Water + Oxalacetic acid => Citric acid + Coenzyme A